PAU15 (SGD:S000001480)
GO-CAM causal activity model. Organism: Saccharomyces cerevisiae S288C.

Annotated activities:
- PAU15 has no recorded biological process [no data found: GO_REF:0000015]
- PAU15 has no recorded molecular function [no data found: GO_REF:0000015]
Other statements:
- PAU15 (located in fungal-type vacuole) [high throughput direct assay: PMID 26928762]